Reaction: (9Z,12Z)-octadecadienoate (MNXM1108069) [side 1] + ATP (MNXM3) [side 2] + CoA (MNXM727276) [side 2] = diphosphate (MNXM11) [side 2] + AMP (MNXM728294) [side 2] + (9Z,12Z)-octadecadienoyl-CoA (MNXM735506) [side 2]
Mass and charge balanced. Transport between compartments.
Compounds:
- (9Z,12Z)-octadecadienoate (MNXM1108069; chebi:30245), C18H31O2, charge -1, SMILES CCCCC/C=C\C/C=C\CCCCCCCC(=O)[O-]
- ATP (MNXM3; chebi:30616), C10H12N5O13P3, charge -4, SMILES NC1=NC=NC2=C1N=CN2[C@@H]1O[C@H](COP(=O)([O-])OP(=O)([O-])OP(=O)([O-])[O-])[C@@H](O)[C@H]1O
- CoA (MNXM727276; chebi:57287), C21H32N7O16P3S, charge -4, SMILES CC(C)(COP(=O)([O-])OP(=O)([O-])OC[C@H]1O[C@@H](N2C=NC3=C2N=CN=C3N)[C@H](O)[C@@H]1OP(=O)([O-])[O-])[C@@H](O)C(=O)NCCC(=O)NCCS
- diphosphate (MNXM11; chebi:33019), HO7P2, charge -3, SMILES [H]OP(=O)([O-])OP(=O)([O-])[O-]
- AMP (MNXM728294; chebi:456215), C10H12N5O7P, charge -2, SMILES NC1=NC=NC2=C1N=CN2[C@@H]1O[C@H](COP(=O)([O-])[O-])[C@@H](O)[C@H]1O
- (9Z,12Z)-octadecadienoyl-CoA (MNXM735506; chebi:57383), C39H62N7O17P3S, charge -4, SMILES CCCCC/C=C\C/C=C\CCCCCCCC(=O)SCCNC(=O)CCNC(=O)[C@H](O)C(C)(C)COP(=O)([O-])OP(=O)([O-])OC[C@H]1O[C@@H](N2C=NC3=C2N=CN=C3N)[C@H](O)[C@@H]1OP(=O)([O-])[O-]

The same reaction in each source database:
- BiGG: AMP C10H12N5O7P [cytosol] + Diphosphate [cytosol] + Linoleic coenzyme A [cytosol] = ATP C10H12N5O13P3 [cytosol] + Coenzyme A [cytosol] + Linoleic acid (all cis C18:2) n-6 [extracellular]

Names: Uptake of linoleic acid by the enterocytes

Source identifiers: BiGG LINOFATPtc
MetaNetX MNXR101075
